Regulation of hepcidin expression in hepatocytes in response to iron status and requirements (left) or inflammation (right)
Iron and Inflammation – the Gut Reaction. Smriti Verma, et al. Metallomics. ;9(2):101-111. PMC5321802, Figure 2

Regulation of hepcidin expression in hepatocytes in response to iron status and requirements (left) or inflammation (right). Tissue iron increases the expression of bone morphogenetic protein 6 (BMP6), which acts on the BMP receptor (BMP-R) and co-receptor hemojuvelin (HJV). This interaction leads to the phosphorylation of the receptor-associated small-mothers against decapentaplegic (SMAD) 1/5/8 proteins, which then bind to SMAD4, translocate to the nucleus and up-regulate transcription of the HAMP gene to produce hepcidin. Plasma iron is sensed by the hemochromatosis protein HFE and the type 2 transferrin receptor (TfR2), leading to modulation of BMP/SMAD signals. Iron deficiency inhibits BMP/SMAD signals by inducing degradation of HJV, while erythropoiesis inhibits hepcidin expression through the action of erythroferrone. In inflammatory states, cytokines such as IL-6 and IL-22 act on their respective receptors to activate the Janus kinases (JAK)1/2, leading to phosphorylation and dimerization of signal transducer and activator of transcription 3 (STAT3). Dimeric STAT3 translocates to the nucleus to up-regulate HAMP transcription and increase hepcidin production. Activin B produced during inflammation increases HAMP transcription by activating the BMP/SMAD pathway. Additional inflammatory mediators, including other pro-inflammatory cytokines such as IL-1β, endoplasmic reticulum (ER) stress and agonists of innate pattern recognition receptors (PRRs), induce signals that activate other transcription (Tx) factors and up-regulate HAMP transcription.

Text mining of the figure suggests these Homo sapiens genes: BMP6, HJV, JAK1, JAK2, STAT3
